Subunit: ADCYAP1
Organism: Homo sapiens

Complexes listed under this subunit:
ADCYAP1, ADCYAP1R1 [PDB; PDB:2jod]
ADCYAP1 [Guide2Pharma; PMID 8791009, 9928018, 11931347, 10583729, 11978642, 16930633]